SETD1-COMPASS (SETD1A/B-COMPASS)
Signalling relations curated in SPIKE. Organism: Homo sapiens.
H3K4 methlase

Complex with members: SETD1A, SETD1B, ASH2L, RBBP5, WDR82, CXXC1, DPY30, WDR5, HCFC1
Downstream: SETD1-COMPASS activates (+) the regulation of H3K4-met by H3K4-unmet by methylation, acting on H3K4-unmet [Eissenberg 2010, PMID 19703438]
Interacts with: H2B [PMID 20523115]